MNXR116868: RXN-11343.c

Reaction: Und-PP-[beta-D-GlcNAc-(1->4)]-MurNAc-L-Ala-gamma-D-iGln-(6-N-beta-D-Asn)-L-Lys-D-Ala (MNXM12373) + H2O (WATER) = Und-PP-[beta-D-GlcNAc-(1->4)]-MurNAc-L-Ala-gamma-D-iGln-(6-N-beta-D-Asp)-L-Lys-D-Ala (MNXM12375) + NH4(+) (MNXM729302)
Mass and charge balanced.
Compounds:
- Und-PP-[beta-D-GlcNAc-(1->4)]-MurNAc-L-Ala-gamma-D-iGln-(6-N-beta-D-Asn)-L-Lys-D-Ala (MNXM12373; metacycM:CPD-12307), C95H156N10O26P2, charge -2, SMILES CC(=O)N[C@H]1[C@H](O[C@H]2[C@H](O[C@H](C)C(=O)N[C@@H](C)C(=O)N[C@H](CCC(=O)N[C@@H](CCCCNC(=O)C[C@@H]([NH3+])C(N)=O)C(=O)N[C@H](C)C(=O)[O-])C(N)=O)[C@@H](NC(C)=O)[C@@H](OP(=O)([O-])OP(=O)([O-])OC/C=C(/C)CC/C=C(/C)CC/C=C(/C)CC/C=C(/C)CC/C=C(/C)CC/C=C(/C)CC/C=C(/C)CC/C=C(/C)CC/C=C(\C)CC/C=C(\C)CCC=C(C)C)O[C@@H]2CO)O[C@H](CO)[C@@H](O)[C@@H]1O
- H2O (WATER; mnx:WATER), H2O, charge 0, SMILES [H]O[H]
- Und-PP-[beta-D-GlcNAc-(1->4)]-MurNAc-L-Ala-gamma-D-iGln-(6-N-beta-D-Asp)-L-Lys-D-Ala (MNXM12375; metacycM:CPD-12306), C95H154N9O27P2, charge -3, SMILES CC(=O)N[C@H]1[C@H](O[C@H]2[C@H](O[C@H](C)C(=O)N[C@@H](C)C(=O)N[C@H](CCC(=O)N[C@@H](CCCCNC(=O)C[C@@H]([NH3+])C(=O)[O-])C(=O)N[C@H](C)C(=O)[O-])C(N)=O)[C@@H](NC(C)=O)[C@@H](OP(=O)([O-])OP(=O)([O-])OC/C=C(/C)CC/C=C(/C)CC/C=C(/C)CC/C=C(/C)CC/C=C(/C)CC/C=C(/C)CC/C=C(/C)CC/C=C(/C)CC/C=C(\C)CC/C=C(\C)CCC=C(C)C)O[C@@H]2CO)O[C@H](CO)[C@@H](O)[C@@H]1O
- NH4(+) (MNXM729302; chebi:28938), H4N, charge 1, SMILES [H][N+]([H])([H])[H]

The same reaction in each source database:
- MetaCyc RXN-11343: Und-PP-[beta-D-GlcNAc-(1->4)]-MurNAc-L-Ala-gamma-D-iGln-(6-N-beta-D-Asp)-L-Lys-D-Ala + ammonium => Und-PP-[beta-D-GlcNAc-(1->4)]-MurNAc-L-Ala-gamma-D-iGln-(6-N-beta-D-Asn)-L-Lys-D-Ala + H2O
- ModelSEED rxn21654 (RXN-11343.c): NH3 + N-acetylmuramoyl-L-alanyl-D-isoglutaminyl-N-(beta-D-asparatyl)-L-lysyl-D-alanine-diphosphoundecaprenyl-N-acetylglucosamine = H2O + N-acetylmuramoyl-L-alanyl-D-isoglutaminyl-N-(beta-D-asparaginyl)-L-lysyl-D-alanine-diphosphoundecaprenyl-N-acetylglucosamine
